A KEGG ortholog group

Reactions catalysed
  Biphenyl-2,3-diol + Oxygen <=> 2-Hydroxy-6-oxo-6-phenylhexa-2,4-dienoate (R03462)
  2,3-Dihydroxy-4'-chlorobiphenyl + Oxygen <=> 2-Hydroxy-6-oxo-6-(4'-chlorophenyl)-hexa-2,4-dienoate (R05245)
  1,1-Dichloro-2-(dihydroxy-4'-chlorophenyl)-2-(4'-chlorophenyl)ethylene + Oxygen <=> 6-Oxo-2-hydroxy-7-(4'-chlorophenyl)-3,8,8-trichloroocta-2E,4E,7E-trienoate (R05256)
  3-Chlorocatechol + Oxygen <=> 3-Chloro-2-hydroxymuconic semialdehyde (R07827)

Pathways
  Chlorocyclohexane and chlorobenzene degradation (map00361)
  Dioxin degradation (map00621)
  Metabolic pathways (map01100)
  Microbial metabolism in diverse environments (map01120)
  Degradation of aromatic compounds (map01220)

Modules
  Biphenyl degradation, biphenyl => 2-oxopent-4-enoate + benzoate (M00543)

Functional classification
  Enzymes > 1. Oxidoreductases > 1.13  Acting on single donors with incorporation of molecular oxygen (oxygenases) > 1.13.11  With incorporation of two atoms of oxygen > 1.13.11.39  this ortholog
  Dioxygenases [br01602.html] > Dioxygenases in aromatic ring cleavage

This ortholog is biphenyl-2,3-diol 1,2-dioxygenase.
KEGG ortholog K00462
Symbol: bphC
EC: 1.13.11.39

Cross-references
  COG: COG0346
  GO: 0018583

References
  Eltis LD et al. Purification and crystallization of 2,3-dihydroxybiphenyl 1,2-dioxygenase. J Biol Chem 268:2727-32 (1993) PMID:8428946
  Vezina J et al. Family shuffling of soil DNA to change the regiospecificity of Burkholderia xenovorans LB400 biphenyl dioxygenase. J Bacteriol 189:779-88 (2007) doi:10.1128/JB.01267-06
